Compound: tRNA(Gln)
KEGG compound C01640

Reactions
  ATP + L-Glutamate + tRNA(Gln) <=> AMP + Diphosphate + L-Glutamyl-tRNA(Gln) (R03651, EC 6.1.1.24)
  ATP + L-Glutamine + tRNA(Gln) <=> AMP + Diphosphate + Glutaminyl-tRNA (R03652, EC 6.1.1.18)

Comment
  Generic compound in reaction hierarchy

Cross-references
  PubChem: 4789
  ChEBI: 29168
